TDRD6 (Homo sapiens): relations recorded in Comparative Toxicogenomics Database
Pathway Commons computed the links between genes from records about chemicals. Many just mean that two genes share a chemical or a treatment in the cited papers.

TDRD6 has its expression controlled by NOG [PMID 27188386].
TDRD6 is affected by CGP 52608 [PMID 28238834]; aflatoxin B1 [PMID 20106945]; all-trans-retinoic acid [PMID 21934132]; benzo[a]pyrene [PMID 20106945]; bisphenol A [PMID 31601247]; cadmium atom [PMID 35301059]; cyclosporin A [PMID 20106945]; dorsomorphin [PMID 27188386]; malathion [PMID 37047231]; nickel atom [PMID 24768652, 25583101]; permethrin [PMID 37047231]; thimerosal [PMID 27188386]; trichostatin A [PMID 15901671, 24935251]; valproic acid [PMID 15901671, 26272509, 27188386, 29154799].
TDRD6 is in a complex with RORA.